Cyclin D3-CDK6 complex
Organism: Homo sapiens
Complex Portal accession: CPX-2013
Assembly: Heterodimer

Cyclin-dependent protein kinase complex. Required for G1 to S phase transition of the mitotic cell cycle. Phosphorylation of Rb proteins by cyclin D:CDK6 complexes leads to their partial inactivation which allows transcription of E2F-controlled genes such as cyclin E1, which activates the downstream Cdk2 kinase. Complex formation enables substrate binding to the kinase, leads to a rearrangement of the catalytic site and exposes Thr-177 of CDK6 for phosphorylation and subsequent activation.

Gene Ontology: cyclin D3-CDK6 complex (GO:0097133); G1/S transition of mitotic cell cycle (GO:0000082); cyclin-dependent protein serine/threonine kinase activity (GO:0004693)

Components:
CCND3 (G1/S-specific cyclin-D3, UniProt P30281), 1 copy
CDK6 (Cyclin-dependent kinase 6, UniProt Q00534), 1 copy

EC: 2.7.11.22
Rhea reactions: RHEA:17989, RHEA:46608
ChEMBL targets: CHEMBL2111448
Evidence: physical interaction evidence used in manual assertion (ECO:0000353); intact:EBI-20735421
References: PMID 8114739